MNXR195377: reaction in the MetaNetX namespace

Reaction: diphosphate (MNXM11) + undecaprenyl diphosphate (MNXM1364680) = isopentenyl diphosphate (MNXM83) + (E,E,E,E,E,E,E,Z,Z) Decaprenyl diphosphate (MNXM91129)
Not balanced or not checked.
Compounds:
- diphosphate (MNXM11; chebi:33019), HO7P2, charge -3, SMILES [H]OP(=O)([O-])OP(=O)([O-])[O-]
- undecaprenyl diphosphate (MNXM1364680; chebi:53042), C55H92O7P2, charge 0, SMILES CC(C)=CCCC(C)=CCCC(C)=CCCC(C)=CCCC(C)=CCCC(C)=CCCC(C)=CCCC(C)=CCCC(C)=CCCC(C)=CCCC(C)=CCOP(=O)(O)OP(=O)(O)O
- isopentenyl diphosphate (MNXM83; chebi:128769), C5H9O7P2, charge -3, SMILES C=C(C)CCOP(=O)([O-])OP(=O)([O-])[O-]
- (E,E,E,E,E,E,E,Z,Z) Decaprenyl diphosphate (MNXM91129; biggM:decdp_tb)

The same reaction in each source database:
- BiGG UDPDPS2: Diphosphate + Undecaprenyl diphosphate = Isopentenyl diphosphate + (E,E,E,E,E,E,E,Z,Z) Decaprenyl diphosphate
